iEC55989_1330: Methylglyoxal Metabolism
Organism: Escherichia coli 55989
9 reactions and 8 genes.

1. Aminoacetone:oxygen oxidoreductase(deaminating)(flavin-containing) (AACTOOR), EC 1.4.3.4, 1.4.3.21, 1.4.3.6
   Aminoacetone + H2O + O2 → Hydrogen peroxide + Methylglyoxal + Ammonium  (cytosol)

2. Aldose reductase (methylglyoxal) (ALR2), EC 1.1.1.-
   H+ + Methylglyoxal + NADPH → Acetol cytosol + NADP+  (cytosol)
   Genes: dkgA or dkgB or yeaE or yghZ

3. Glyoxalase III (GLYOX3), EC 4.2.1.130
   H2O + Methylglyoxal → H+ + D-Lactate  (cytosol)

4. Lactoylglutathione lyase (LGTHL), EC 4.4.1.5
   Reduced glutathione + Methylglyoxal → (R)-S-Lactoylglutathione  (cytosol)
   Genes: gloA

5. Hydroxyacylglutathione hydrolase (GLYOX), EC 3.1.2.6
   H2O + (R)-S-Lactoylglutathione → Reduced glutathione + H+ + D-Lactate  (cytosol)
   Genes: gloB

6. D-Lactaldehyde:NAD+ 1-oxidoreductase (LALDO2x), EC 1.1.1.79, 1.1.1.78
   H+ + Methylglyoxal + NADH → D-Lactaldehyde + NAD+  (cytosol)
   Genes: gldA

7. Lacaldehyde reductase (R-propane-1,2-diol forming) (LCARR), EC 1.1.1.77
   H+ + D-Lactaldehyde + NADH ⇌ (R)-Propane-1,2-diol + NAD+  (cytosol)

8. L-Lactaldehyde:NADP+ 1-oxidoreductase (LALDO3), EC 1.1.1.283, 1.2.1.49
   H+ + Methylglyoxal + NADPH → L-Lactaldehyde + NADP+  (cytosol)

9. Methylglyoxal synthase (MGSA), EC 4.2.3.3
   Dihydroxyacetone phosphate → Methylglyoxal + Phosphate  (cytosol)
   Genes: mgsA